Organism: Homo sapiens
Source: CollecTRI2 (part 2 of 2)
Regulator class: candidate transcription cofactor
Content: signed links from curated resources and from text mining of abstracts (ExTRI2); counts in brackets are statements of an increase or a decrease

Repressed targets, continued:
- HSF1: ExTRI2; PMID 14670820
- MCL1: ExTRI2; PMID 21036698
- BRAF: ExTRI2; PMID 37013641, 37215708
- RAB5A: ExTRI2; PMID 35887176
- ETS1: ExTRI2 (0 up, 2 down); PMID 23405229, 11973649
- FOSL1: ExTRI2 (0 up, 2 down); PMID 33652085
- MFN2: ExTRI2; PMID 29128369
- SOX10: ExTRI2; PMID 22431411
- TAS2R63P: ExTRI2; PMID 27055253
- SLC6A2: ExTRI2; PMID 22689924
- BCL6: ExTRI2 (2 up, 5 down); PMID 17404575, 23382195, 31308445, 31897308
- CDKN1A: ExTRI2, TRRUST (9 up, 12 down); PMID 20711239, 32934320, 29590171, 7578430, 24367566, 30665718, 21317046, 32551582 and 14 more
- FADD: ExTRI2 (0 up, 2 down); PMID 32194873, 16322271
- CD24: ExTRI2 (0 up, 2 down); PMID 36584909
- SOD1: ExTRI2; PMID 29128369
- GSK3B (glycogen synthase kinase 3 beta): ExTRI2 (1 up, 2 down); PMID 18176896, 29393407, 19620254, 30617199
- RPS6KB1: ExTRI2 (0 up, 2 down); PMID 25872765, 18425342
- ABCC3: ExTRI2; PMID 37539467
- HSPA4L: ExTRI2; PMID 31899217
- BIN1: ExTRI2 (1 up, 1 down); PMID 34948122, 21447800
- CD79A: ExTRI2; PMID 8258703
- PHLPP1: ExTRI2 (1 up, 1 down); PMID 21821012
- TP73: ExTRI2; PMID 10049720
- DFFB: ExTRI2 (1 up, 2 down); PMID 15703174
- HAMP: ExTRI2; PMID 24184271
- CYP1A1: ExTRI2 (0 up, 2 down); PMID 2458855, 1849469
- HK1: ExTRI2 (0 up, 4 down); PMID 25220464, 24987120
- MYOG: ExTRI2; PMID 32934320
- HSPA1B: ExTRI2, NTNU Curated (0 up, 4 down); PMID 17158748, 17167533, 14670820, 21345219
- SRSF2: ExTRI2; PMID 33535591
- CD86: ExTRI2 (1 up, 1 down); PMID 17579050
- HMOX1: ExTRI2 (1 up, 1 down); PMID 21362551, 27620489
- FOXO1 (forkhead box O1): ExTRI2, TRRUST (0 up, 9 down); PMID 19281796, 31992690, 29128369
- PRKCE: ExTRI2; PMID 29968072
- SIRT1: ExTRI2 (3 up, 28 down); PMID 23085506, 23542362, 21031461, 21459330, 24586272, 20060806, 25517228, 30359575 and 20 more
- HPRT1: ExTRI2; PMID 10643051, 23523584, 29196784
- AGTR2: ExTRI2; PMID 20693103
- GPX1: ExTRI2; PMID 29128369
- PGP: ExTRI2; PMID 15861398
- AHR: ExTRI2 (1 up, 3 down); PMID 24806346, 31695491, 25975270, 31682209
- DNM1L: ExTRI2; PMID 29128369
- PRKAB1 (protein kinase AMP-activated non-catalytic subunit beta 1): ExTRI2; PMID 21031461
- TGFBR1: ExTRI2 (0 up, 3 down); PMID 23940283, 31897308
- DNMT1 (DNA methyltransferase 1): ExTRI2 (0 up, 5 down); PMID 19262751, 15637586, 23071665, 31395346, 24641845, 12154007, 37264554, 18539602
- SNAI2: ExTRI2 (0 up, 3 down); PMID 35864202
- PPARA: ExTRI2 (0 up, 2 down); PMID 27979751
- SMAD7: ExTRI2; PMID 25133494
- CFTR: ExTRI2 (0 up, 2 down); PMID 22988441
- SIAH1: ExTRI2 (0 up, 3 down); PMID 29949759
- AKT1 (AKT serine/threonine kinase 1): ExTRI2 (2 up, 18 down); PMID 29886395, 30296409, 29968072, 32106627, 27077006, 18239155, 27055253, 19426673 and 8 more
- TERF2: ExTRI2; PMID 14749375
- PHEX: ExTRI2, NTNU Curated (0 up, 6 down); PMID 20817730, 30440055
- NOX4: ExTRI2 (1 up, 1 down); PMID 25411384, 21884784
- TP53BP1: ExTRI2 (0 up, 2 down); PMID 32329510, 29929045
- ADIPOQ: ExTRI2 (0 up, 5 down); PMID 18815186, 33629712, 33893477
- ATP2A2: ExTRI2; PMID 37689219
- GAPDH: ExTRI2 (1 up, 3 down); PMID 19056868, 17547290, 27230643, 10362112
- RBBP8: ExTRI2 (1 up, 1 down); PMID 23345425, 31418900, 26713604
- PDGFB: ExTRI2; PMID 36484652
- SAA1: ExTRI2; PMID 29031068
- NR4A1 (nuclear receptor subfamily 4 group A member 1): ExTRI2; PMID 18680143
- CSF3: ExTRI2; PMID 29355504
- FIS1: ExTRI2; PMID 29128369
- DCTN6: ExTRI2 (0 up, 4 down); PMID 19281796, 24367566, 31819047, 17950073
- SLC5A5 (solute carrier family 5 member 5): ExTRI2, NTNU Curated (0 up, 5 down); PMID 20228127, 22982218
- MAPK1: ExTRI2 (1 up, 1 down); PMID 20493910, 25078118
- DNMT3A: ExTRI2; PMID 23940283
- BDNF: ExTRI2 (0 up, 3 down); PMID 29884339, 27497606
- MTA1: ExTRI2 (0 up, 2 down); PMID 22286760
- MYCN: ExTRI2; PMID 32577161
- NOS3: ExTRI2 (2 up, 6 down); PMID 29467285, 36842770, 37272080, 30158868, 27288104, 26331430, 27757983, 36283454
- CREB1: ExTRI2; PMID 28824383, 27857998
- IL2: ExTRI2 (1 up, 1 down); PMID 18299389, 26080611, 17056581
- FOXM1: ExTRI2; PMID 29545475
- RAD51: ExTRI2 (3 up, 3 down); PMID 20133863, 32229503, 29467415, 37973845, 28938088, 32799124
- H2AX: ExTRI2 (1 up, 1 down); PMID 36347449, 36278823, 26335980
- CDH1: ExTRI2, TRRUST, NTNU Curated (1 up, 7 down); PMID 21577210, 18773488, 33098603, 29393407, 28339614
- PTEN: ExTRI2 (0 up, 3 down); PMID 24675890
- PPARG: ExTRI2, NTNU Curated (1 up, 2 down); PMID 22053002, 18815186, 27497606
- CDKN1B: ExTRI2, NTNU Curated (1 up, 1 down); PMID 19281796, 21719015
- HSPB1: ExTRI2 (0 up, 2 down); PMID 26820233, 17167533
- NR4A2: ExTRI2; PMID 18680143
- CFLAR (CASP8 and FADD like apoptosis regulator): ExTRI2 (0 up, 2 down); PMID 19228791
- BAX: ExTRI2 (4 up, 5 down); PMID 26417363, 30187876, 29207182, 27366143, 10958667, 21416227, 30243826, 16374231 and 4 more
- WRN: ExTRI2 (0 up, 2 down); PMID 26391948, 23082994, 15292449
- TJP1: ExTRI2; PMID 12412622, 33417952
- NFAT5: ExTRI2; PMID 17148781
- PER3: ExTRI2; PMID 36941223
- HFM1: ExTRI2; PMID 15292449
- TGFBR2: ExTRI2, NTNU Curated (1 up, 4 down); PMID 23940283, 16827122, 31897308
- PSMD4: ExTRI2; PMID 28316110
- ADAM10: ExTRI2; PMID 28698968
- DHFR: ExTRI2; PMID 2118419
- HFE: ExTRI2, TRRUST (0 up, 4 down); PMID 24184271
- MIR223: ExTRI2 (1 up, 2 down); PMID 35698848, 33468723
- HOXB7: ExTRI2 (0 up, 2 down); PMID 22844406
- ATR: ExTRI2; PMID 27383768, 18691676, 10259967
- GPX4: ExTRI2; PMID 29128369
- IL2RA: ExTRI2; PMID 23977081
- ELF3: ExTRI2; PMID 32814472
- SERPINF1 (serpin family F member 1): ExTRI2, TRRUST, SIGNOR (0 up, 6 down); PMID 18312852
- TFPI2: ExTRI2 (0 up, 2 down); PMID 34364219
- LPL: ExTRI2; PMID 18815186
- MIR204: ExTRI2 (1 up, 1 down); PMID 32660602, 34742705
- ADIPOR1: ExTRI2 (0 up, 2 down); PMID 18815186
- LDHA: ExTRI2; PMID 34919531
- ACP5: ExTRI2 (0 up, 2 down); PMID 18021007
- FOXO3: ExTRI2 (1 up, 2 down); PMID 30323296, 27722009, 26540566, 27686254
- PTK2B: ExTRI2; PMID 29968072, 24837011
- ABCA1: ExTRI2 (0 up, 5 down); PMID 27026705, 34307343, 35393951
- ISYNA1: ExTRI2; PMID 23011206, 24333653
- IFNAR1: ExTRI2, TRRUST (1 up, 1 down); PMID 19501422, 31915279
- CKB: ExTRI2, NTNU Curated (0 up, 6 down); PMID 20837480
- KLRC1: ExTRI2 (0 up, 2 down); PMID 31316209
- ADH1A: ExTRI2; PMID 30936015
- MPG: ExTRI2; PMID 10360379
- NFATC1: ExTRI2 (0 up, 2 down); PMID 31793068, 26883084, 18078995
- PARP6: ExTRI2; PMID 32017532
- TCIRG1: ExTRI2 (1 up, 6 down); PMID 17002555, 17419679, 18021007
- CDH5: ExTRI2; PMID 23785295
- EZH2 (enhancer of zeste 2 polycomb repressive complex 2 subunit): ExTRI2 (0 up, 4 down); PMID 29535829, 26370511, 28925391
- TNFRSF10B: ExTRI2 (0 up, 2 down); PMID 24895135
- MEF2C: ExTRI2; PMID 32934320
- THBD: ExTRI2, TRRUST, SIGNOR (3 up, 8 down); PMID 21489980
- BACE1 (beta-secretase 1): ExTRI2; PMID 28698968
- ATF6 (activating transcription factor 6): ExTRI2; PMID 8827877
- FOXP3: ExTRI2 (0 up, 3 down); PMID 23977081, 20208002
- NR4A3: ExTRI2 (0 up, 2 down); PMID 18680143
- HSPA4: ExTRI2 (2 up, 1 down); PMID 29661921, 26820233, 14586173
- CAT: ExTRI2 (1 up, 1 down); PMID 27722009, 1660277
- APEX1: ExTRI2; PMID 33649352, 31668992, 37000656
- KLF8: ExTRI2; PMID 21518760
- AICDA: ExTRI2 (0 up, 2 down); PMID 26921193, 31127309
- IRF1: ExTRI2; PMID 31209803
- OPA1: ExTRI2; PMID 29128369
- SIRT3: ExTRI2 (2 up, 4 down); PMID 27722009, 23159776, 21390294, 37599829
- PDX1: ExTRI2; PMID 19513971
- MIR141: ExTRI2 (0 up, 2 down); PMID 33468723
- BIRC3: ExTRI2; PMID 33042619
- POLG: ExTRI2; PMID 33482196
- ABCG1: ExTRI2; PMID 27026705
- TOP2A: ExTRI2; PMID 22906755
- ARID1A: ExTRI2 (0 up, 2 down); PMID 34376780, 36775477
- MIR206: ExTRI2 (1 up, 1 down); PMID 25202071
- IL17A: ExTRI2 (1 up, 1 down); PMID 26205779, 29709770
- GCLC: ExTRI2; PMID 36949771
- ABCB1: ExTRI2 (1 up, 1 down); PMID 37539467, 34439204
- CD274: ExTRI2 (3 up, 17 down); PMID 30401677, 38105756, 28167507, 34975854, 31815045, 32265228, 31987601, 35832454 and 9 more
- RELN: ExTRI2; PMID 34708032
- LIG4: ExTRI2; PMID 27705909
- BRCA2: ExTRI2, HTRI, TRRUST, IntAct (1 up, 6 down); PMID 18990703, 22344029, 20551068, 24473064
- SFTPC: ExTRI2; PMID 14754756
- TIMP2 (TIMP metallopeptidase inhibitor 2): ExTRI2 (0 up, 4 down); PMID 20434371, 17438151
- JAG1: ExTRI2; PMID 29903986
- TEP1: ExTRI2 (1 up, 1 down); PMID 17141279, 16098204
- HAX1: ExTRI2; PMID 19254774
- PITX2: ExTRI2; PMID 29143419
- BLM: ExTRI2 (0 up, 3 down); PMID 37415147

Targets with no sign in the literature, given a positive sign by the database's default rules (117):
- TRIM28 (tripartite motif containing 28): ExTRI2; PMID 18676401
- SH3BP5L (SH3 binding domain protein 5 like): ExTRI2; PMID 34128958
- CBX5 (chromobox 5): ExTRI2; PMID 18676401
- PAX6 (paired box 6): ExTRI2; PMID 10023680, 21997878
- CTLA4 (cytotoxic T-lymphocyte associated protein 4): ExTRI2; PMID 29709770
- SMARCB1 (SWI/SNF related BAF chromatin remodeling complex subunit B1): ExTRI2, TRRUST, NTNU Curated; PMID 17616514
- RECQL5 (RecQ like helicase 5): ExTRI2; PMID 26391948
- XPC (XPC complex subunit, DNA damage recognition and repair factor): ExTRI2; PMID 26170451
- CDK2 (cyclin dependent kinase 2): ExTRI2; PMID 17950073
- REL (REL proto-oncogene, NF-kB subunit): ExTRI2; PMID 18587655
- HIPK2 (homeodomain interacting protein kinase 2): ExTRI2; PMID 27787517
- SPHK1 (sphingosine kinase 1): ExTRI2; PMID 35059910
- CRADD (CARD and death domain containing adaptor protein): ExTRI2; PMID 19125251
- RAD23B (RAD23 nucleotide excision repair protein B): ExTRI2; PMID 26170451
- NFKB1 (nuclear factor kappa B subunit 1): TRRUST; PMID 16026317
- LPAR5 (lysophosphatidic acid receptor 5): ExTRI2; PMID 37482682
- ESRRB (estrogen related receptor beta): ExTRI2; PMID 26201266, 22902501
- DNAAF4 (dynein axonemal assembly factor 4): TRRUST; PMID 18445785
- BMAL1 (basic helix-loop-helix ARNT like 1): ExTRI2; PMID 25789928
- STAT2 (signal transducer and activator of transcription 2): ExTRI2; PMID 34445373
- SIRT7 (sirtuin 7): ExTRI2; PMID 34132814
- HES1 (hes family bHLH transcription factor 1): ExTRI2; PMID 21224467
- YWHAQ (tyrosine 3-monooxygenase/tryptophan 5-monooxygenase activation protein theta): ExTRI2; PMID 31682209
- PLAU (plasminogen activator, urokinase): ExTRI2; PMID 25471275, 21595892
- CS (citrate synthase): ExTRI2; PMID 20560583
- POTEF (POTE ankyrin domain family member F): ExTRI2; PMID 19137268
- DCX (doublecortin): ExTRI2; PMID 28739678
- IDH1 (isocitrate dehydrogenase (NADP(+)) 1): ExTRI2; PMID 31768950
- UNG (uracil DNA glycosylase): ExTRI2; PMID 37000656
- KDM5A (lysine demethylase 5A): ExTRI2; PMID 35532219
- EPHX1 (epoxide hydrolase 1): ExTRI2; PMID 25992604
- MMP7 (matrix metallopeptidase 7): ExTRI2; PMID 16809031
- EPAS1 (endothelial PAS domain protein 1): ExTRI2; PMID 23455322
- PPHLN1 (periphilin 1): ExTRI2; PMID 34708032
- ADM (adrenomedullin): ExTRI2; PMID 24889936
- MAP1LC3B (microtubule associated protein 1 light chain 3 beta): ExTRI2; PMID 34815953
- PTK2 (protein tyrosine kinase 2): ExTRI2; PMID 22893791
- PARP16 (poly(ADP-ribose) polymerase family member 16): ExTRI2; PMID 35180430
- RAD52 (RAD52 DNA repair protein): ExTRI2; PMID 28938088
- NR3C1 (nuclear receptor subfamily 3 group C member 1): ExTRI2; PMID 9706615
- SOAT1 (sterol O-acyltransferase 1): ExTRI2; PMID 19124646
- PALB2 (partner and localizer of BRCA2): ExTRI2; PMID 33376937
- NR1I2 (nuclear receptor subfamily 1 group I member 2): ExTRI2; PMID 30050067
- BRD7 (bromodomain containing 7): ExTRI2; PMID 30940648
- CXCR4 (C-X-C motif chemokine receptor 4): ExTRI2; PMID 38220479
- S100A4 (S100 calcium binding protein A4): ExTRI2; PMID 26898760
- UGCG (UDP-glucose ceramide glucosyltransferase): ExTRI2; PMID 35059910
- MGMT (O-6-methylguanine-DNA methyltransferase): ExTRI2; PMID 33433610
- SYT17 (synaptotagmin 17): ExTRI2; PMID 36394458
- GLUD1 (glutamate dehydrogenase 1): ExTRI2; PMID 20560583
- GAR1 (GAR1 ribonucleoprotein): ExTRI2; PMID 34095104
- RUNX3 (RUNX family transcription factor 3): ExTRI2; PMID 30110632
- MYO5A (myosin VA): ExTRI2; PMID 19137268
- ITGAX (integrin subunit alpha X): ExTRI2; PMID 36394458
- CP (ceruloplasmin): ExTRI2; PMID 29976663
- BCL10 (BCL10 immune signaling adaptor): ExTRI2; PMID 18587655
- CLCN3 (Cl-/H+ antiporter 3): ExTRI2; PMID 30217218
- ELAVL1 (ELAV like RNA binding protein 1): ExTRI2; PMID 28272405
- NFATC2 (nuclear factor of activated T cells 2): ExTRI2; PMID 36394458, 32660602, 18078995
- RALA (RAS like proto-oncogene A): ExTRI2; PMID 11829467
- MSH6 (mutS homolog 6): ExTRI2; PMID 37787493
- CLDN7 (claudin 7): ExTRI2; PMID 26898760
- CARM1 (coactivator associated arginine methyltransferase 1): ExTRI2; PMID 32944622
- DKC1 (dyskerin pseudouridine synthase 1): ExTRI2; PMID 34095104
- EGR1 (early growth response 1): ExTRI2; PMID 25047032
- SHC1 (SHC adaptor protein 1): ExTRI2; PMID 16026324
- AGFG1 (ArfGAP with FG repeats 1): ExTRI2; PMID 11829467
- ANXA6 (annexin A6): ExTRI2; PMID 26335715
- TCF7L2 (transcription factor 7 like 2): ExTRI2; PMID 17283121
- ERCC6 (ERCC excision repair 6, chromatin remodeling factor): ExTRI2; PMID 16107709
- CLDN1 (claudin 1): ExTRI2; PMID 33098603
- OARD1 (O-acyl-ADP-ribose deacylase 1): ExTRI2; PMID 37676774
- CYP4F3 (cytochrome P450 family 4 subfamily F member 3): ExTRI2; PMID 28657402
- SH3BP5 (SH3 domain binding protein 5): ExTRI2; PMID 34128958
- EWSR1 (EWS RNA binding protein 1): ExTRI2; PMID 26056084
- RBMS3 (RNA binding motif single stranded interacting protein 3): ExTRI2; PMID 22941645, 28272405
- STAG2 (STAG2 cohesin complex component): ExTRI2; PMID 37986997
- CD14 (CD14 molecule): ExTRI2; PMID 19268911
- MTUS1 (microtubule associated scaffold protein 1): ExTRI2; PMID 19344625
- CLDN4 (claudin 4): ExTRI2; PMID 35373300
- NRF1 (nuclear respiratory factor 1): ExTRI2; PMID 19181665
- TXNIP (thioredoxin interacting protein): ExTRI2; PMID 25812606, 22345166
- SLFN11 (schlafen family member 11): ExTRI2; PMID 25779942, 30496012, 27440269
- TRAP1 (TNF receptor associated protein 1): ExTRI2; PMID 20560583
- TMPRSS2 (transmembrane serine protease 2): ExTRI2; PMID 34445373
- SLC26A3 (solute carrier family 26 member 3): ExTRI2; PMID 9537509
- USP14 (ubiquitin specific peptidase 14): ExTRI2; PMID 34085162
- PRDX1 (peroxiredoxin 1): ExTRI2; PMID 32317937
- STAT1 (signal transducer and activator of transcription 1): ExTRI2; PMID 34445373
- CD44 (CD44 molecule (IN blood group)): ExTRI2; PMID 9435427
- CYP26B1 (cytochrome P450 family 26 subfamily B member 1): ExTRI2; PMID 36394458
- RBFOX3 (RNA binding fox-1 homolog 3): ExTRI2; PMID 28698869
- JUNB (JunB proto-oncogene, AP-1 transcription factor subunit): ExTRI2; PMID 25047032
- VGF (VGF nerve growth factor inducible): ExTRI2; PMID 36394458
- MIF (macrophage migration inhibitory factor): ExTRI2; PMID 27846469
- MEIOB (meiosis specific with OB-fold): ExTRI2; PMID 33628586
- SRP54 (signal recognition particle 54): ExTRI2; PMID 19137268
- PARP15 (poly(ADP-ribose) polymerase family member 15): ExTRI2; PMID 27610459
- FBN1 (fibrillin 1): TRRUST; PMID 23860323
- IFNB1 (interferon beta 1): ExTRI2; PMID 34445373
- CHRDL1 (chordin like 1): ExTRI2; PMID 17645751
- ELL2 (elongation factor for RNA polymerase II 2): ExTRI2; PMID 29949759
- FLI1 (Fli-1 proto-oncogene, ETS transcription factor): ExTRI2; PMID 26056084
- MUC16 (mucin 16, cell surface associated): ExTRI2; PMID 36801617
- FGFR3 (fibroblast growth factor receptor 3): ExTRI2; PMID 22893791
- ZBP1 (Z-DNA binding protein 1): ExTRI2; PMID 19137268
- ACHE (acetylcholinesterase (Yt blood group)): ExTRI2; PMID 24392323
- KPNA3 (karyopherin subunit alpha 3): ExTRI2; PMID 20610652
- ITGA2 (integrin subunit alpha 2): ExTRI2; PMID 20090957, 36720715
- FUS (FUS DNA/RNA binding protein): ExTRI2; PMID 23833192, 37804508
- TWIST1 (twist family bHLH transcription factor 1): ExTRI2; PMID 33098603
- KLK3 (kallikrein related peptidase 3): ExTRI2; PMID 12460902
- RECQL (RecQ like helicase): ExTRI2; PMID 28186131
- LIG3 (DNA ligase 3): ExTRI2; PMID 37000656
- POLD1 (DNA polymerase delta 1, catalytic subunit): ExTRI2; PMID 12930846
- POLD3 (DNA polymerase delta 3, accessory subunit): ExTRI2; PMID 37463936
- OVOL2 (ovo like zinc finger 2): ExTRI2; PMID 30542118

Regulator: PARP1 (poly(ADP-ribose) polymerase 1)
